A KEGG ortholog group

## Pathways
  Autophagy - other (map04136)
  Autophagy - yeast (map04138)
  Autophagy - animal (map04140)

## Diseases
  Corpus callosum, agenesis of, with mental retardation, ocular coloboma and micrognathia (H01035)

## Functional classification
  KEGG Orthology (KO) > Brite Hierarchies > Protein families: metabolism > Protein phosphatases and associated proteins
  KEGG Orthology (KO) > Brite Hierarchies > Protein families: genetic information processing > Membrane trafficking
  Protein phosphatases and associated proteins > Protein serine/threonine phosphatases > Phosphoprotein phosphatases (PPPs) > Protein phosphatase-2 (PP2A) > Other PP2-interacting proteins
  Membrane trafficking > Autophagy > Other autophagy associated proteins > Others

The ortholog described above: immunoglobulin-binding protein 1
KEGG ortholog K17606
Symbol: IGBP1, TAP42

## Genes in model organisms
  Homo sapiens (human): IGBP1
  Mus musculus (house mouse): Igbp1, Igbp1b
  Drosophila melanogaster (fruit fly): Tap42
  Caenorhabditis elegans (nematode): ppfr-4
  Saccharomyces cerevisiae (budding yeast): TAP42
  Arabidopsis thaliana (thale cress): TAP46
  Rattus norvegicus (rat): Igbp1b, Igbp1
  Danio rerio (zebrafish): igbp1
  Schizosaccharomyces pombe (fission yeast): tap42
  Oryza sativa japonica (Japanese rice): 4349739, 4351453

## Cross-references
  GO: 0008601

## References
  McConnell JL et al. Alpha4 is a ubiquitin-binding protein that regulates protein serine/threonine phosphatase 2A ubiquitination. Biochemistry 49:1713-8 (2010) doi:10.1021/bi901837h
  Onda M et al. Expression and chromosomal localization of the human alpha 4/IGBP1 gene, the structure of which is closely related to the yeast TAP42 protein of the rapamycin-sensitive signal transduction pathway. Genomics 46:373-8 (1997) PMID:9441740
